COPA: innate immunity interactions
Curated in InnateDB. Organism: Homo sapiens.

COPA interacts with Stat3 (physical association). pull down, epithelial cell, embryonic kidney cell line, PMID 24013128
RNF2 interacts with COPA (physical association). anti bait coimmunoprecipitation, epithelial cell, prostate gland, PMID 24457600; affinity chromatography technology, PMID 24457600
SUZ12 interacts with COPA (physical association). anti bait coimmunoprecipitation, epithelial cell, prostate gland, PMID 24457600; affinity chromatography technology, PMID 24457600